Curated chemical-gene interactions, Comparative Toxicogenomics Database
Organism: Trichinella spiralis

The compound results in increased expression of protein:
- HSP70 (PMID 12410594)

Compound: Hydrogen Peroxide (MeSH D006861)
